Relations of Homo sapiens taurochenodeoxycholate in Recon X, through Pathway Commons
The pairs below are inferred automatically from reactions and complexes. Any citations are for those, not for the pair itself.

taurochenodeoxycholate is produced from chenodeoxycholoyl-CoA [PMID 11980911]; taurine [PMID 11980911].
taurochenodeoxycholate is used to produce chenodeoxycholoyl-CoA [PMID 11980911]; taurine [PMID 11980911].
taurochenodeoxycholate reacts with coenzyme A(4-) [PMID 11980911].